Variant: IDH2 mutation
KEGG variant 3418v1, Homo sapiens
Type: 
Gene: IDH2  isocitrate dehydrogenase (NADP(+)) 2

## Variations
* mutation R140Q; ClinVar: 14716; dbSNP: rs121913502
* mutation R172S; ClinVar: 375985; dbSNP: rs1057519736

## Drugs that target it
* Enasidenib (DG02837): D11044<US>

## References
* Ward PS et al. The common feature of leukemia-associated IDH1 and IDH2 mutations is a neomorphic enzyme activity converting alpha-ketoglutarate to 2-hydroxyglutarate. Cancer Cell 17:225-34 (2010) doi:10.1016/j.ccr.2010.01.020
